A compound

Properties:
* Formula: C10H14
* Exact mass: 134.1096
* Mol weight: 134.22

The compound described above: 1,4-Diethylbenzene
KEGG compound C14583
Also called: p-Diethylbenzene

Cross-references:
* CAS: 105-05-5
* PubChem: 17395583
* ChEBI: 34062
* J-GLOBAL: J43.478G
